MNXR207304: reaction in the MetaNetX namespace

Reaction: PMF (MNXM01) [side 1] + L-lysine (MNXM1364268) [side 2] + L-citrulline (MNXM1582139) [side 1] = PMF (MNXM01) [side 2] + L-lysine (MNXM1364268) [side 1] + L-citrulline (MNXM1582139) [side 2]
Mass and charge balanced. Transport between compartments.

The same reaction in each source database:
- VMH r2398: h [cytosol] + L-lysine [mitochondrion] + L-citrulline [cytosol] => h [mitochondrion] + L-lysine [cytosol] + L-citrulline [mitochondrion]
